Pathway figure: JAK/STAT pathway dysregulation in tumors: A Drosophila perspective
Paper: JAK/STAT pathway dysregulation in tumors: A Drosophila perspective. Marc Amoyel, et al. Semin Cell Dev Biol. ;0:96-103. PMC4037387, F1
Automatic matches of the figure's words to Drosophila melanogaster gene names (unchecked): dome, hop, Stat92E, Socs36E

Caption: (A) The Drosophila JAK-STAT pathway consists of three Upd ligands collectively referred to as Upd (green). Upd activates the receptor Dome (brown), which results in activation of Hop (orange), leading to tyrosine phosphorylation (brown circles) on Dome. Stat92E dimers (blue) bind to the phosphorylated receptor. Once bound, Stat92E is phosphorylated on tyrosine 711, generating an active Stat92E dimer that undergoes nuclear translocation, where it binds to a consensus TTCNNNGAA site and alters gene expression. Socs36E is a Stat92E target gene that encodes a negative regulator (magenta) of Dome/JAK activity. A second receptor ET/Lat (red) inhibits JAK/STAT signaling. dPIAS (gray) inhibits activated Stat92E dimers.(B) Domain structure of Hop. Hop contains a bona fide tyrosine kinase domain (JH1, yellow), a pseudokinase domain that lacks kinase activity (JH2, green), an atypical SH2 domain (magenta), and a FERM domain (blue) that mediates attachment to cytokine receptors. In the wild type Hop protein, the JH2 domain prevents the activation of the kinase domain, JH1 (top arrow). The E695K (T42) or G341E (Tum-l) mutations lead to activation (bottom arrows) of JH1.
